Organism: Xylella fastidiosa (strain 9a5c)

Sub-pathway: CMP-3-deoxy-D-manno-octulosonate from 3-deoxy-D-manno-octulosonate and CTP
Step 1 of 1: 3-deoxy-manno-octulosonate cytidylyltransferase, gene kdsB (XF_2299), UniProt Q9PB46, EC 2.7.7.38
  3-deoxy-alpha-D-manno-oct-2-ulosonate + CTP = CMP-3-deoxy-beta-D-manno-octulosonate + diphosphate [RHEA:23448]
  Location: Cytoplasm
  Function: Activates KDO (a required 8-carbon sugar) for incorporation into bacterial lipopolysaccharide in Gram-negative bacteria.
  Evidence for the pathway: by sequence model

Pathway: CMP-3-deoxy-D-manno-octulosonate biosynthesis (nucleotide-sugar biosynthesis) in Xylella fastidiosa (strain 9a5c).
